Reaction: Dimethylallyl diphosphate + 3-(4-Hydroxyphenyl)pyruvate <-> Diphosphate + 3-Dimethylallyl-4-hydroxyphenylpyruvate (SABIO-RK)